Pathway figure: Illustrated model for our proposed molecular mechanism of how moscatilin inhibits HCC cell metastasis through inhibiting uPA expression via down-regulating Akt/NFKB signaling pathway
Paper: Moscatilin Inhibits Metastatic Behavior of Human Hepatocellular Carcinoma Cells: A Crucial Role of uPA Suppression via Akt/NF-κB-Dependent Pathway. Chen-Lin Yu, et al. Int J Mol Sci. 2021 Mar;22(6):2930. PMC8002083, F8
Candidate Homo sapiens genes, from OCR of the figure and alias matching: HCCS, PLG, NDUFA13

Caption: Illustrated model for our proposed molecular mechanism of how moscatilin inhibits HCC cell metastasis through inhibiting uPA expression via down-regulating Akt/NF-κB signaling pathway.
